Equation: (E)-phenylacetaldehyde oxime + glutathione + reduced [NADPH--hemoprotein reductase] + O2 = (Z)-1-(glutathione-S-yl)-2-phenylacetohydroximate + oxidized [NADPH--hemoprotein reductase] + 2 H2O + H(+)
Participants:
- (E)-phenylacetaldehyde oxime: CHEBI:47793; formula C8H9NO, charge 0; SMILES O/N=C/Cc1ccccc1
- glutathione [glutathionate(1−)]: CHEBI:57925; formula C10H16N3O6S, charge -1; SMILES [NH3+][C@@H](CCC(=O)N[C@@H](CS)C(=O)NCC(=O)[O-])C(=O)[O-]
- reduced [NADPH--hemoprotein reductase]: GENERIC:11964; reactive part FMNH2 (CHEBI:57618)
- O2 [dioxygen]: CHEBI:15379; formula O2, charge 0; SMILES O=O
- (Z)-1-(glutathione-S-yl)-2-phenylacetohydroximate [(Z)-1-(glutathione-S-yl)-2-phenylacetohydroximate(1−)]: CHEBI:136447; formula C18H23N4O7S, charge -1; SMILES [NH3+][C@@H](CCC(=O)N[C@@H](CS/C(Cc1ccccc1)=N\O)C(=O)NCC(=O)[O-])C(=O)[O-]
- oxidized [NADPH--hemoprotein reductase]: GENERIC:11965; reactive part FMN (CHEBI:58210)
- H(+) [hydron]: CHEBI:15378; formula H, charge 1; SMILES [H+]
- 2 x H2O [water]: CHEBI:15377; formula H2O, charge 0; SMILES O
Reaction SMILES (left to right): O/N=C/CC1=CC=CC=C1.[NH3+][C@@H](CCC(=O)N[C@@H](CS)C(=O)NCC(=O)[O-])C(=O)[O-].CC1=C(C)C=C2C(=C1)NC1=C(NC(=O)NC1=O)N2C[C@H](O)[C@H](O)[C@H](O)COP(=O)([O-])[O-].O=O>>[NH3+][C@@H](CCC(=O)N[C@@H](CS/C(CC1=CC=CC=C1)=N\O)C(=O)NCC(=O)[O-])C(=O)[O-].CC1=C(C)C=C2C(=C1)/N=C1/C(=O)[N-]C(=O)N=C1N2C[C@H](O)[C@H](O)[C@H](O)COP(=O)([O-])[O-].[H]O[H].[H]O[H].[H+]
Status: approved, chemically balanced.

Enzymes curated in Swiss-Prot (1 proteins, 1 organisms):
- Arabidopsis thaliana (Mouse-ear cress): CYP83B1 (O65782; experimental; PMID:12970475)

Literature: PMID:12970475, PMID:11158532, PMID:21712415

Enzyme classification: EC 1.14.14.45, aromatic aldoxime N-monooxygenase
Cross-references: MetaCyc RXN-18159; KEGG R11737
Comment: Multi-step reaction: RHEA:52196 and RHEA:52200
Rhea entry RHEA:52192.
